Autophagy Modulation in Aggresome Formation: Emerging Implications and Treatments of Alzheimer’s Disease
Autophagy Modulation in Aggresome Formation: Emerging Implications and Treatments of Alzheimer’s Disease. Md. Ataur Rahman, et al. Biomedicines. 2022 May;10(5):1027. PMC9138936, F4

The regulation of aggresome–autophagy pathway. Aggresome and autophagy are regulated by Lys63-associated polyquitination-mediated pathway. Oxidative damage or genetic mutations are responsible for protein misfolding. After folding, the misfolded proteins are labeled with polyubiquitin chains linked to Lys48, which is subsequently degraded via either the proteasomal system or chaperone-mediated pathway. However, when proteasome and chaperone systems are overwhelmed, misfolded proteins form oligomers or aggregates with cellular toxicity. Moreover, PD-related parkin ligase E3 acts with the E2 enzymes Ubc13/Uev1a to facilitate Lys63-associated polyubiquitination of misfolded proteins in proteasome injury conditions. Polyubiquitin chain stimulates binding with HDAC6, and the misfolded proteins bind to dynein motor complex, which retrograde the aggresomes to MTOC via transport. Polyubiquitination encourages p62 binding in addition to recruiting autophagic membranes to form autophagosomes. Consequently, the fusion of autophagosomes and lysosomes facilitates the degradation of misfolded and aggregated proteins through the lysosomal hydrolases.

Candidate Homo sapiens genes, from OCR of the figure and alias matching: HDAC6, LAMP1, UVRAG, SNAR-E
